Left side:
- (20S)-19,20-dihydrovomilenine: CHEBI:230482; formula C21H24N2O3, charge 0; SMILES CC[C@H]1[C@@H]2C[C@H]3C4=Nc5ccccc5[C@]45C[C@@H](C2[C@H]5OC(C)=O)N3[C@@H]1O
- NADP(+) [NADP(3−)]: CHEBI:58349; formula C21H25N7O17P3, charge -3; SMILES NC(=O)c1ccc[n+]([C@@H]2O[C@H](COP(=O)([O-])OP(=O)([O-])OC[C@H]3O[C@@H](n4cnc5c(N)ncnc54)[C@H](OP(=O)([O-])[O-])[C@@H]3O)[C@@H](O)[C@H]2O)c1
Right side:
- vomilenine: CHEBI:16408; formula C21H22N2O3, charge 0; SMILES C/C=C1/[C@@H](O)N2[C@H]3C[C@@H]1C1[C@@H](OC(C)=O)[C@@]4(C[C@@H]12)C3=Nc1ccccc14
- NADPH [NADPH(4−)]: CHEBI:57783; formula C21H26N7O17P3, charge -4; SMILES NC(=O)C1=CN([C@@H]2O[C@H](COP(=O)([O-])OP(=O)([O-])OC[C@H]3O[C@@H](n4cnc5c(N)ncnc54)[C@H](OP(=O)([O-])[O-])[C@@H]3O)[C@@H](O)[C@H]2O)C=CC1
- H(+) [hydron]: CHEBI:15378; formula H, charge 1; SMILES [H+]
Reaction SMILES (left to right): [H][C@@]12C[C@]3([H])C4[C@@H](OC(C)=O)[C@]5(C[C@@H]4N1[C@H](O)[C@H]3CC)C1=CC=CC=C1/N=C/25.NC(=O)C1=CC=C[N+]([C@@H]2O[C@H](COP(=O)([O-])OP(=O)([O-])OC[C@H]3O[C@@H](N4C=NC5=C4N=CN=C5N)[C@H](OP(=O)([O-])[O-])[C@@H]3O)[C@@H](O)[C@H]2O)=C1>>[H][C@@]12C[C@@]3([H])/C4=N/C5=CC=CC=C5[C@]45C[C@@H](C1[C@H]5OC(C)=O)N3[C@H](O)/C2=C/C.NC(=O)C1=CN([C@@H]2O[C@H](COP(=O)([O-])OP(=O)([O-])OC[C@H]3O[C@@H](N4C=NC5=C4N=CN=C5N)[C@H](OP(=O)([O-])[O-])[C@@H]3O)[C@@H](O)[C@H]2O)C=CC1.[H+]
Status: approved, chemically balanced.

Enzymes curated in Swiss-Prot (2 proteins, 2 organisms):
- Rauvolfia serpentina (Serpentine wood) (Ophioxylon serpentinum): DHVR, 1,2-Dihydrovomilenine reductase (A0A0U3S9Q3; physiological direction right-to-left; experimental; PMID:26715562, PMID:38212296)
- Rauvolfia tetraphylla (Be still tree): DHVR, 1,2-Dihydrovomilenine reductase (A0A0U4BHM2; physiological direction right-to-left; experimental; PMID:26715562)

These participants make up RHEA:79635: (20S)-19,20-dihydrovomilenine + NADP(+) = vomilenine + NADPH + H(+)
Comment: This reaction was catalyzed by a truncated enzyme. The reaction has been replaced by RHEA:12320
